Pathway figure: Hypothetical compartmentalization of sphingolipid metabolism
Paper: Sphingolipid Metabolic Pathway: An Overview of Major Roles Played in Human Diseases. Raghavendra Pralhada Rao, et al. J Lipids. 2013;2013:178910. PMC3747619, F3

Caption: Hypothetical compartmentalization of sphingolipid metabolism. Reactions in the sphingolipid metabolic pathway can be isolated into different hypothetical compartments with each compartment representing ceramide either as a substrate or product of the reactions. Compartment C-1 is a de novo ceramide synthesis channel, compartment C-2 represents reactions leading to synthesis of complex sphingolipids, compartment C-3 is comprised of reaction leading to hydrolytic generation of ceramide from sphingomyelin, and compartment C-4 represents reactions in which ceramide is converted into other intermediates like sphingosine-1-phosphate and ceramide-1-phosphate. Activities/status of each compartment can be translated into different physiological events; accumulation of ceramide due to increased production of ceramide in C-1 would result in ER stress, increased generation of ceramide-1 phosphate, and sphingosine-1-phosphate in compartment C-4 results in progrowth and proinflammatory scenario in the cell. In different disease conditions, the status of each of these compartments contributes to the overall pathology of the disease.
